Pathway figure: Revisiting the Role of Wnt/Beta-catenin Signaling in Prostate Cancer
Paper: Revisiting the Role of Wnt/β-catenin Signaling in Prostate Cancer. Jeffrey A. Schneider, et al. Mol Cell Endocrinol. ;462(Pt A):3-8. PMC5550366, Figure 1
Candidate Homo sapiens genes, from OCR of the figure and alias matching: APC, AR, MYC, CDH1

Caption: A simplified view of canonical Wnt signaling: Cytoplasmic β-catenin (βcat), when not bound to E-cadherin at the cell membrane, is phosphorylated by GSK-3 in complex with the proteins adenomatous polyposis coli (APC) and Axin. Phosphorylated β-catenin is then ubiquitinated and degraded by the proteasome. In the presence of a Wnt extracellular signal, through Frizzled receptors in complex with LRP, disheveled (DVL) inhibits the β-catenin phosphorylation complex. This stabilizes β-catenin which translocates to the nucleus activating transcription factors of the TCF/LEF family. Multiple intersections of the Wnt pathway have been shown in PCa: 1- β-catenin binds AR directly and can enhance its transcriptional activity; 2- the AR can be recruited to the promoter of TCF/LEF target genes like CycD1 and Myc; 3- β-catenin/TCF bind to the promoter of AR itself, activating AR mRNA transcription; 4- β-catenin/TCF target gene CycD1 can inhibit AR mediated transcription; and 5- GSK-3 can phosphorylate AR leading to a decrease in AR mediated transcription (; ; ; ; ; ; ; ; ; ).
